A KEGG ortholog group

## Functional classification
KEGG Orthology (KO) > Brite Hierarchies > Protein families: genetic information processing > Membrane trafficking
Membrane trafficking > Endosome - Golgi transport > Others > Others

The ortholog described above: protein MON2
KEGG ortholog K26678
Symbol: MON2

## Genes in model organisms
Homo sapiens (human): MON2
Mus musculus (house mouse): Mon2
Drosophila melanogaster (fruit fly): mon2
Caenorhabditis elegans (nematode): mon-2
Saccharomyces cerevisiae (budding yeast): MON2
Arabidopsis thaliana (thale cress): AT5G27970
Rattus norvegicus (rat): Mon2
Danio rerio (zebrafish): mon2
Schizosaccharomyces pombe (fission yeast): SPOM_SPAC23D3.13C
Oryza sativa japonica (Japanese rice): 4324711

## References
Efe JA et al. Yeast Mon2p is a highly conserved protein that functions in the cytoplasm-to-vacuole transport pathway and is required for Golgi homeostasis. J Cell Sci 118:4751-64 (2005) doi:10.1242/jcs.02599
McGough IJ et al. SNX3-retromer requires an evolutionary conserved MON2:DOPEY2:ATP9A complex to mediate Wntless sorting and Wnt secretion. Nat Commun 9:3737 (2018) doi:10.1038/s41467-018-06114-3
